cobamamide
Homo sapiens, Comparative Toxicogenomics Database, MeSH C000913

Interactions in context:
- cobamamide inhibits the reaction [GSTP1 protein results in increased metabolism of 1-chloro-2,4-dinitrobenzene-glutathione conjugate] (PMID 23769903)

Effects on cell and tissue processes:
- [Thimerosal results in decreased glutathione biosynthetic process] which results in decreased abundance of cobamamide, in Neural Stem Cells, Cell Line, Tumor (PMID 26989453)
